Statins acting on the sterol biosynthesis pathway
Improvement of Dolichol-linked Oligosaccharide Biosynthesis by the Squalene Synthase Inhibitor Zaragozic Acid. Micha A. Haeuptle, et al. J Biol Chem. 2011 Feb 25;286(8):6085-6091. PMC3057845, F1

Statins acting on the sterol biosynthesis pathway. A, the biosynthetic formation of sterols, such as cholesterol, starts from acetyl-CoA and leads via the C15-intermediate farnesyl-PP to its various end products. The involved enzymes are numbered as follows: 1, acetoacetyl-CoA thiolase; 2, HMG-CoA synthase; 3, HMG-CoA reductase; 4, mevalonate kinase; 5, phosphomevalonate kinase; 6, mevalonate-PP decarboxylase; 7, isopentenyl-PP isomerase; 8, farnesyl-PP synthase; 9, squalene synthase; 10, squalene monooxygenase; 11, squalene epoxidase; 12, Dol-P-Man synthase; 13, protein farnesyltransferase; 14, geranylgeranyl-PP synthase; and 15, protein geranylgeranyltransferase. At the point of farnesyl-PP, the pathway diverges to the formation of prenylated proteins, ubiquinone, or Dol. The polyisoprene Dol-P is incorporated into Dol-P-Man, a key intermediate in protein glycosylation and GPI anchor formation. Whereas pravastatin, lovastatin, and rosuvastatin lower cellular cholesterol levels by inhibiting the pathway at the stage of the HMG-CoA reductase, ZGA achieves this by inhibiting the squalene synthase. B, the chemical structure of ZGA is depicted.

Automatic matches of the figure's words to Homo sapiens gene names (unchecked): GPI
